PPARgamma activation leads to a diminished vaccine response
Adverse outcome pathway 618, AOP-Wiki

Abstract:
Activation of peroxisome proliferator-activated receptor gamma (PPARγ) by exogenous ligands, such as environmental pollutants including certain PFAS, or endogenous ligands produced by cellular metabolism, is now recognized as a factor in modulating the immune response. The TDI of 4.4 ng/kg/bw (for PFAS) has been established based on its immunotoxic effect. However, the mechanistic understanding of the action of PFAS on the immune system has not really been studied in the literature. This is especially relevant, given evidence from cohort studies showing that PFAS exposure correlates with weaker responses to childhood vaccines, such as diphtheria and tetanus, raising public health implications for vaccination programs in contaminated areas.
In this AOP proposal, we choose the MIE PPARγ activation. It induces the expression of genes involved in anti-inflammatory pathways, including the inhibition of NF-κB signaling in B lymphocytes, a crucial subset of cells, particularly for the adaptive immune response.
Thus, constructing an Adverse Outcome Pathway (AOP) linking PPARγ activation to diminished vaccine response via NF-κB inhibition in B cells highlights the importance of interactions between environmental factors, B lymphocyte regulation, and adaptive immunity, a novel aspect that remains underexplored in AOPwiki.

Events in order:
1. Molecular initiating event: Activation of specific nuclear receptors, PPAR-gamma activation [molecular level]
2. Key event: Inhibition, Nuclear factor kappa B (NF-kB) [molecular level]
3. Key event: Diminished survival of naive B lymphocytes [cellular level]
4. Key event: Diminished proliferation of activated B lymphocytes [cellular level]
5. Key event: Diminished differentiation of activated B lymphocytes [cellular level]
6. Key event: Reduced antibody production [cellular level]
7. Adverse outcome: Diminished vaccine response [individual level]

Causal links:
- Activation of specific nuclear receptors, PPAR-gamma activation -> Inhibition, Nuclear factor kappa B (NF-kB) (adjacent)
- Inhibition, Nuclear factor kappa B (NF-kB) -> Diminished survival of naive B lymphocytes (adjacent)
- Inhibition, Nuclear factor kappa B (NF-kB) -> Diminished proliferation of activated B lymphocytes (adjacent)
- Inhibition, Nuclear factor kappa B (NF-kB) -> Diminished differentiation of activated B lymphocytes (adjacent)
- Diminished survival of naive B lymphocytes -> Diminished proliferation of activated B lymphocytes (adjacent)
- Diminished proliferation of activated B lymphocytes -> Diminished differentiation of activated B lymphocytes (adjacent)
- Diminished differentiation of activated B lymphocytes -> Reduced antibody production (adjacent)
- Reduced antibody production -> Diminished vaccine response (adjacent)

Known modulating factors:
Modulating Factor (MF) | Influence or Outcome | KER(s) involved
| |